UCP1 (Homo sapiens): relations recorded in Recon X
The pairs below are inferred automatically from reactions and complexes. Any citations are for those, not for the pair itself.

UCP1 catalyses a step that follows the step catalysed by ITPA [PMID 10727395, 14598172]; NADK [PMID 14598172]; PPA1 [PMID 10542310, 14598172, 15533045].
UCP1 controls transport of the chemical proton [PMID 14598172].